Decreased, Glycolysis
Key event 2350, AOP-Wiki

Level of organisation: Cellular
Upstream events: Inhibition of  LDH activity
Downstream events: Increased, OXPHOS

Part of:
- DBDPE-induced DNA strand breaks and LDH activity inhibition leading to population growth rate decline via energy metabolism disrupt and apoptosis (AOP 592, as key event)